# TLE1 corepressor complex (MASH1 promoter-corepressor complex) 2

Organism: Homo sapiens

## Subunits
Heat shock 70 kDa protein 4 (HSPA4, UniProt P34932)
Nucleolin (NCL, UniProt P19338). Nucleolin is the major nucleolar protein of growing eukaryotic cells. It is found associated with intranucleolar chromatin and pre-ribosomal particles. It induces chromatin decondensation by binding to histone H1. It is thought to play a role in pre-rRNA transcription and ribosome assembly. May play a role in the process of transcriptional elongation. Binds RNA oligonucleotides with 5'-UUAGGG-3' repeats more tightly than the telomeric single-stranded DNA 5'-TTAGGG-3' repeats.
Non-POU domain-containing octamer-binding protein (NONO, UniProt Q15233). DNA- and RNA binding protein, involved in several nuclear processes. Binds the conventional octamer sequence in double stranded DNA. Also binds single-stranded DNA and RNA at a site independent of the duplex site. Involved in pre-mRNA splicing, probably as an heterodimer with SFPQ. Interacts with U5 snRNA, probably by binding to a purine-rich sequence located on the 3' side of U5 snRNA stem 1b. The SFPQ-NONO heteromer associated with MATR3 may play a role in nuclear retention of defective RNAs. The SFPQ-NONO heteromer may be involved in DNA unwinding by modulating the function of topoisomerase I/TOP1. The SFPQ-NONO heteromer may be involved in DNA nonhomologous end joining (NHEJ) required for double-strand break repair and V(D)J recombination and may stabilize paired DNA ends. In vitro, the complex strongly stimulates DNA end joining, binds directly to the DNA substrates and cooperates with the Ku70/G22P1-Ku80/XRCC5 (Ku) dimer to establish a functional preligation complex. Nono is involved in transcriptional regulation. The SFPQ-NONO-NR5A1 complex binds to the CYP17 promoter and regulates basal and cAMP-dependent transcriptional avtivity. NONO binds to an enhancer element in long terminal repeats of endogenous intracisternal A particles (IAPs) and activates transcription
Nucleophosmin (NPM1, UniProt P06748). Involved in diverse cellular processes such as ribosome biogenesis, centrosome duplication, protein chaperoning, histone assembly, cell proliferation, and regulation of tumor suppressors p53/TP53 and ARF. Binds ribosome presumably to drive ribosome nuclear export. Associated with nucleolar ribonucleoprotein structures and bind single-stranded nucleic acids. Acts as a chaperonin for the core histones H3, H2B and H4. Stimulates APEX1 endonuclease activity on apurinic/apyrimidinic (AP) double-stranded DNA but inhibits APEX1 endonuclease activity on AP single-stranded RNA. May exert a control of APEX1 endonuclease activity within nucleoli devoted to repair AP on rDNA and the removal of oxidized rRNA molecules. In concert with BRCA2, regulates centrosome duplication. Regulates centriole duplication: phosphorylation by PLK2 is able to trigger centriole replication. Negatively regulates the activation of EIF2AK2/PKR and suppresses apoptosis through inhibition of EIF2AK2/PKR autophosphorylation.
Poly [ADP-ribose] polymerase 1 (PARP1, UniProt P09874), EC 2.4.2.30. Involved in the base excision repair (BER) pathway, by catalyzing the poly(ADP-ribosyl)ation of a limited number of acceptor proteins involved in chromatin architecture and in DNA metabolism. This modification follows DNA damages and appears as an obligatory step in a detection/signaling pathway leading to the reparation of DNA strand breaks. Mediates the poly(ADP-ribosyl)ation of APLF and CHFR. Positively regulates the transcription of MTUS1 and negatively regulates the transcription of MTUS2/TIP150. With EEF1A1 and TXK, forms a complex that acts as a T-helper 1 (Th1) cell-specific transcription factor and binds the promoter of IFN-gamma to directly regulate its transcription, and is thus involved importantly in Th1 cytokine production.
DNA repair protein RAD50 (RAD50, UniProt Q92878), EC 3.6.-.-. Component of the MRN complex, which plays a central role in double-strand break (DSB) repair, DNA recombination, maintenance of telomere integrity and meiosis. The complex possesses single-strand endonuclease activity and double-strand-specific 3'-5' exonuclease activity, which are provided by MRE11A. RAD50 may be required to bind DNA ends and hold them in close proximity. This could facilitate searches for short or long regions of sequence homology in the recombining DNA templates, and may also stimulate the activity of DNA ligases and/or restrict the nuclease activity of MRE11A to prevent nucleolytic degradation past a given point. The complex may also be required for DNA damage signaling via activation of the ATM kinase. In telomeres the MRN complex may modulate t-loop formation.
Transducin-like enhancer protein 1 (TLE1, UniProt Q04724). Transcriptional corepressor that binds to a number of transcription factors. Inhibits NF-kappa-B-regulated gene expression. Inhibits the transcriptional activation mediated by FOXA2, and by CTNNB1 and TCF family members in Wnt signaling. The effects of full-length TLE family members may be modulated by association with dominant-negative AES. Unusual function as coactivator for ESRRG.
DNA topoisomerase 2-beta (TOP2B, UniProt Q02880), EC 5.99.1.3. Control of topological states of DNA by transient breakage and subsequent rejoining of DNA strands. Topoisomerase II makes double-strand breaks. Indirectly ivolved in vitamin D- coupled transcription regulation via its association with the WINAC complex, a chromatin-remodeling complex recruited by vitamin D receptor (VDR), which is required for the ligand-bound VDR- mediated transrepression of the CYP27B1 gene